Relations of Homo sapiens STK17B in HumanCyc, through Pathway Commons
These relations were computed from reaction records, so a cited paper may support only one of the underlying steps.

STK17B catalyses a step that follows the step catalysed by OGA [PMID 11788610].